3',5'-cyclic di-GMP biosynthesis in Salmonella typhimurium (strain LT2 / SGSC1412 / ATCC 700720)

Class: Purine metabolism

Member: Probable diguanylate cyclase DgcQ, gene dgcQ (STM1987), UniProt Q8ZNT5, EC 2.7.7.65
  2 GTP = 3',3'-c-di-GMP + 2 diphosphate [RHEA:24898]
  Cofactors: Mg(2+)
  Location: Cell inner membrane; Multi-pass membrane protein
  Evidence for the pathway: by similarity
